Curated model of A. baumannii AB5075 (BioModels MODEL2406250009): D-Alanine metabolism
Organism: Acinetobacter baumannii AB5075
2 reactions and 3 genes.
The model assigns no subsystems; reactions are grouped by the KEGG pathway of their KEGG reaction, so a group may be only a fragment of its pathway.

reaction | equation | compartment | EC | gene rule | PMID
Alanine racemase | L-Alanine <-> D-Alanine | cytosol | 5.1.1.1 | ABUW_1544 or ABUW_3788 | -
D-alanine-D-alanine ligase (reversible) | 2 D-Alanine + ATP <-> ADP + D-Alanyl-D-alanine + H+ + Phosphate | cytosol | 6.3.2.4 | ABUW_0148 | -

Genes: ABUW_0148, ABUW_1544, ABUW_3788